Kinase or kinase group: mTOR (mechanistic target of rapamycin kinase)
Organism: Homo sapiens
Source: Phospho.ELM

Substrates and sites (4):
- RPS6KB1 (ribosomal protein S6 kinase B1): T390 SQFDSKFTRQTPVDSPDDSTL; S394 SKFTRQTPVDSPDDSTLSESA; T412 ESANQVFLGFTYVAPSVLESV; S434 EKFSFEPKIRSPRRFIGSPRT; S447 RFIGSPRTPVSPVKFSPGDFW; PMID 12370290, 14560963, 11914378, 15809305, 15718470
- RPS6KB2 (ribosomal protein S6 kinase B2): T388 ESANQAFLGFTYVAPSVLDSI; PMID 14560963
- MTOR (mechanistic target of rapamycin kinase): S2481 TGTTVPESIHSFIGDGLVKPE; PMID 10702316
- EIF4EBP1 (eukaryotic translation initiation factor 4E binding protein 1): T37 VQLPPGDYSTTPGGTLFSTTP; T46 TTPGGTLFSTTPGGTRIIYDR; S65 DRKFLMECRNSPVTKTPPRDL; T70 MECRNSPVTKTPPRDLPTIPG; S83 RDLPTIPGVTSPSSDEPPMEA; S101 MEASQSHLRNSPEDKRAGGEE; PMID 12370290, 12912989, 9405468

Sites on further substrates, whose names and species are missing from this copy:
- S473 SERRPHFPQFSYSASGTA; PMID 16221682
